A KEGG ortholog group

Reactions catalysed:
N-Acetyl-L-aspartate + H2O <=> Acetate + L-Aspartate (R00488)
N-Formyl-L-aspartate + H2O <=> Formate + L-Aspartate (R00526)

Pathways:
Alanine, aspartate and glutamate metabolism (map00250)
Histidine metabolism (map00340)
Metabolic pathways (map01100)

Diseases:
Canavan disease (H00074)

Functional classification:
Enzymes > 3. Hydrolases > 3.5  Acting on carbon-nitrogen bonds, other than peptide bonds > 3.5.1  In linear amides > 3.5.1.15  this ortholog

The ortholog described above: aspartoacylase
KEGG ortholog K01437
Symbol: ASPA, aspA
EC: 3.5.1.15

Genes in model organisms:
Homo sapiens (human): ASPA, ACY3
Mus musculus (house mouse): Aspa
Rattus norvegicus (rat): Aspa
Danio rerio (zebrafish): aspa
Synechocystis sp. PCC 6803: aspA

Cross-references:
GO: 0019807

References:
Kaul R et al. Cloning of the human aspartoacylase cDNA and a common missense mutation in Canavan disease. Nat Genet 5:118-23 (1993) PMID:8252036
